Reaction: (S)-malate + an electron-transfer quinone = an electron-transfer quinol + oxaloacetate
Mass and charge balanced.
Compounds:
- (S)-malate (MNXM1107192; chebi:15589), C4H4O5, charge -2, SMILES O=C([O-])C[C@H](O)C(=O)[O-]
- an electron-transfer quinone (MNXM2824; metacycM:ETR-Quinones), C6O2*4, charge 0, SMILES [*]C1=C([*])C(=O)C([*])=C([*])C1=O
- an electron-transfer quinol (MNXM162252; metacycM:ETR-Quinols), C6H2O2*4, charge 0, SMILES [*]C1=C([*])C(O)=C([*])C([*])=C1O
- oxaloacetate (MNXM46; chebi:16452), C4H2O5, charge -2, SMILES O=C([O-])CC(=O)C(=O)[O-]

The same reaction in each source database:
- MetaCyc: an electron-transfer quinone + (S)-malate <=> an electron-transfer quinol + oxaloacetate
- ModelSEED: L-Malate + ETR-Quinones = Oxaloacetate + ETR-Quinols

Names: malate dehydrogenase (quinone)
EC numbers: 1.1.5.4 (malate dehydrogenase (quinone))
Source identifiers: MetaCyc MALATE-DEHYDROGENASE-ACCEPTOR-RXN, ModelSEED rxn48263
MetaNetX MNXR116038
